A KEGG ortholog group

[Diseases]
  Congenital insensitivity to pain (H00774)

[Functional classification]
  KEGG Orthology (KO) > Brite Hierarchies > Protein families: genetic information processing > Transcription factors
  Transcription factors > Eukaryotic type > Helix-turn-helix > Homeo domain ZF

Name of this ortholog: zinc finger homeobox protein 2
KEGG ortholog K09379
Symbol: ZFHX2

[Genes in model organisms]
  Homo sapiens (human): ZFHX2
  Mus musculus (house mouse): Zfhx2
  Rattus norvegicus (rat): Zfhx2

[References]
  Komine Y et al. Novel transcription factor zfh-5 is negatively regulated by its own antisense RNA in mouse brain. Mol Cell Neurosci 31:273-83 (2006) PMID:16257534
